Organism: Homo sapiens
Source: CORUM
Cell line: HEK293 cells
Purification: anti tag coimmunoprecipitation
Reference: PMID 19158676

Subunits (3):
- AIM2 (absent in melanoma 2): Interferon-inducible protein AIM2
- CASP1 (caspase 1): Caspase-1
- PYCARD (PYD and CARD domain containing): Apoptosis-associated speck-like protein containing a CARD

Complex: AIM2 inflammasome
AIM2 is a receptor for cytosolic dsDNA, which forms a new inflammasome complex with ASC to activate caspase-1-mediated processing of IL1b. (PMID:19158676) The complex presumably also contains CASP1, but this interaction was not shown experimentally (PMID:19158676). The ternary complex has been reconstituted in vitro (PMID:24630722).
Synonyms: AIM2-PYCARD inflammasome complex; AIM2-ASC complex
Functions: pattern recognition receptor signaling pathway; positive regulation of interleukin-1 beta production; defense response to bacterium; innate immune response; defense response to virus; canonical inflammasome complex; cytokine precursor processing; positive regulation of pyroptotic inflammatory response; response to dsDNA
Disease: Data indicate that the activation of the AIM2 inflammasome is important in innate immunity to vaccinia virus.
